ARB2BP (Homo sapiens): relations recorded in Comparative Toxicogenomics Database

ARB2BP is affected by permethrin [PMID 37047231]; tris(2-butoxyethyl) phosphate [PMID 29024780].